Reaction: ATP + L-Cysteine + GlcN-Ins <-> H+ + Diphosphate + AMP + 1D-myo-Inositol 2-(L-cysteiniumylamino)-2-deoxy-alpha-D-glucopyranoside (SABIO-RK)

Mycobacterium smegmatis: L-cysteine:1D-myo-inositol 2-amino-2-deoxy-alpha-D-glucopyranoside ligase (EC 6.3.1.13), mshC (A0QZY0). Source: Steady-state and pre-steady-state kinetic analysis of Mycobacterium smegmatis cysteine ligase (MshC) (PMID 17848100).
  - L-Cysteine + GlcN-Ins + ATP => H+ + 1D-myo-Inositol 2-(L-cysteiniumylamino)-2-deoxy-alpha-D-glucopyranoside + Diphosphate + AMP; rate law Ping Pong Bi-Uni Uni-Bi; recombinant; pH 7.8, 25 °C; concentration(unknown compound) 2.5e-08 M, Km(GlcN-Ins) 0.00016 ± 5e-05 M, kcat/Km(ATP) 1700 ± 100 M^-1 s^-1, kcat 3.15 ± 0.18 s^-1, Km(L-Cysteine) 0.0001 ± 1e-05 M, concentration(ATP) 0.0002 to 0.005 M, kcat/Km(GlcN-Ins) 2e+04 ± 600 M^-1 s^-1, kcat/Km(L-Cysteine) 3.15e+04 ± 400 M^-1 s^-1, concentration(GlcN-Ins) 2e-05 to 0.0004 M, Km(ATP) 0.00184 ± 6e-05 M, concentration(L-Cysteine) 2e-05 to 0.0001 M
  - L-Cysteine + ATP + GlcN-Ins => 1D-myo-Inositol 2-(L-cysteiniumylamino)-2-deoxy-alpha-D-glucopyranoside + H+ + AMP + Diphosphate; rate law Uncompetitive product inhibition; recombinant; pH 7.8, 25 °C; concentration(unknown compound) 2.5e-08 M, Ki(Diphosphate) 0.0019 ± 0.0001 M, concentration(Diphosphate) 0 to 0.0016 M, concentration(GlcN-Ins) 0.0005 M, concentration(L-Cysteine) 0.002 M, concentration(ATP) 0.0002 to 0.01 M
  - L-Cysteine + GlcN-Ins + ATP => AMP + H+ + Diphosphate + 1D-myo-Inositol 2-(L-cysteiniumylamino)-2-deoxy-alpha-D-glucopyranoside; rate law Noncompetitive product inhibition; recombinant; pH 7.8, 25 °C; concentration(ATP) 0.0002 to 0.01 M, Ki(Diphosphate) 0.0034 ± 0.001 M, concentration(unknown compound) 2.5e-08 M, concentration(GlcN-Ins) 0.0005 M, Ki(Diphosphate) 0.0037 ± 0.001 M, concentration(Diphosphate) 0 to 0.0018 M, concentration(L-Cysteine) 4e-05 M
  - ATP + GlcN-Ins + L-Cysteine => H+ + 1D-myo-Inositol 2-(L-cysteiniumylamino)-2-deoxy-alpha-D-glucopyranoside + Diphosphate + AMP; inhibited by 5'-O-(N-(L-Cysteinyl)-sulfamoyl)adenosine; rate law Competitive inhibition; recombinant; pH 7.8, 25 °C; concentration(GlcN-Ins) 0.0001 M, Ki(5'-O-(N-(L-Cysteinyl)-sulfamoyl)adenosine) 3.04e-07 ± 4e-08 M, concentration(unknown compound) 2.5e-08 M, concentration(ATP) 0.0002 to 0.001 M, concentration(L-Cysteine) 5e-05 M, concentration(5'-O-(N-(L-Cysteinyl)-sulfamoyl)adenosine) 0 to 6e-07 M
  - ATP + L-Cysteine + GlcN-Ins => H+ + AMP + 1D-myo-Inositol 2-(L-cysteiniumylamino)-2-deoxy-alpha-D-glucopyranoside + Diphosphate; inhibited by 5'-O-(N-(L-Cysteinyl)-sulfamoyl)adenosine; rate law Noncompetitive inhibition; recombinant; pH 7.8, 25 °C; concentration(5'-O-(N-(L-Cysteinyl)-sulfamoyl)adenosine) 0 to 1.6e-06 M, concentration(ATP) 0.001 M, concentration(GlcN-Ins) 0.0001 M, Ki(5'-O-(N-(L-Cysteinyl)-sulfamoyl)adenosine) 3.9e-07 ± 6e-08 M, concentration(unknown compound) 2.5e-08 M, Ki(5'-O-(N-(L-Cysteinyl)-sulfamoyl)adenosine) 2.4e-06 ± 2e-07 M